Type: complex
Organism: Homo sapiens

Curated causal relations that act on it:
SPTAN1 (Spectrin alpha chain, non-erythrocytic 1) is a component of [this complex].
  Evidence (PMID 24302288; Homo sapiens): Spectrin is a large, cytoskeletal, and heterodimeric protein composed of modular structure of alpha and beta subunits, it typically contains 106 contiguous amino acid sequence motifs called "spectrin repeats". Spectrin is crucial for maintaining the stability and structure of the cell membrane and the shape of a cell

SPTB (protein family: SPTBN2, SPTBN1, SPTBN4, SPTBN5) is a component of [this complex].
  Evidence (PMID 24302288; Homo sapiens): Spectrin is a large, cytoskeletal, and heterodimeric protein composed of modular structure of alpha and beta subunits, it typically contains 106 contiguous amino acid sequence motifs called "spectrin repeats". Spectrin is crucial for maintaining the stability and structure of the cell membrane and the shape of a cell

Regulated entity: Non-erythrocytic spectrin
Identifier: SIGNOR-C385
Members: SPTAN1, SPTB